Pathway figure: Mutant Kras and mTOR crosstalk drives hepatocellular carcinoma development via PEG3/STAT3/BEX2 signaling
Paper: Mutant Kras and mTOR crosstalk drives hepatocellular carcinoma development via PEG3/STAT3/BEX2 signaling. Yuan-Deng Luo, et al. Theranostics. 2022;12(18):7903-7919. PMC9706580, F8
Candidate Homo sapiens genes, from OCR of the figure and alias matching: KRAS, TSC1, MTOR, PEG3, STAT3, BEX2
Candidate Mus musculus genes, from OCR of the figure and alias matching: Kras, Tsc1, Mtor, Peg3, Stat3, Bex2

Caption: Model of the role of KrasG12D in regulation of Tsc1 insufficiency-induced HCC tumorigenesis and metastasis. Under Tsc1 insufficiency conditions, mTOR is weakly activated and induces a long period of liver tumorigenesis. Under Kras mutant conditions, Kras activation initiates the Mek/Erk signaling pathway to generate high levels of ROS, which activate mTOR to induce a long period of liver tumorigenesis. Upon Tsc1 insufficiency and Kras mutant, Tsc1 insufficiency further promotes Kras-Mek-Erk-ROS-mediated mTOR activation, which upregulates PEG3 expression and promotes its interaction with STAT3. Activated STAT3 causes transcriptional activation of BEX2, leading to an accelerated liver tumorigenesis and lung metastasis with a shortened latent period and increased incidence. Targeting of mTOR (e.g., rapamycin and sapanisertib) could significantly inhibit HCC tumorigenesis and lung metastasis in HCC patients with Kras mutant and Tsc1 insufficiency.
